Kinetic measurements of one enzymatic reaction
Escherichia coli: acid phosphatase (EC 3.1.3.2).
  - forward direction; rate law Michaelis-Menten; recombinant; pH 6, 37 °C; Km(dUMP) 1e-05 M, concentration(unknown compound) 1.42e-08 M, kcat/Km(dUMP) 2.4e+06 M^-1 s^-1, kcat 24 s^-1
Escherichia coli: 5'-nucleotidase (EC 3.1.3.5).
  - forward direction; rate law Michaelis-Menten; pH 8, 37 °C; concentration(unknown compound) 0.00125 to 0.01 mg/ml, kcat/Km(dUMP) 1.16e+04 M^-1 s^-1, concentration(dUMP) 5e-06 to 0.002 M, concentration(Co2+) 0.0005 M, Km(dUMP) 2e-05 ± 1e-06 M, kcat 0.23 ± 0.01 s^-1, Vmax 9e-06 ± 3.333e-07 mol s^-1 g^-1
  - forward direction; rate law Michaelis-Menten; pH 7.5, 37 °C; concentration(Mn2+) 0.0005 M, concentration(dUMP) 5e-06 to 0.002 M, Km(dUMP) 0.00077 ± 3e-05 M, kcat/Km(dUMP) 2.78e+04 M^-1 s^-1, Vmax 0.0007717 ± 1.5e-05 mol s^-1 g^-1, concentration(unknown compound) 0.00125 to 0.01 mg/ml, kcat 21.4 ± 0.42 s^-1
Homo sapiens: Phosphoric monoester hydrolases (EC 3.1.3), NT5C (Q8TCD5). Source: Cytosolic and mitochondrial deoxyribonucleotidases: activity with substrate analogs, inhibitors and implications for therapy (PMID 12907246).
  - forward direction; rate law Michaelis-Menten; recombinant; pH 7.5; Vmax 0.0008167 katal g^-1, Vmax/Km(dUMP) 0.55 katal M^-1 g^-1, Km(dUMP) 0.0015 M
  - forward direction; inhibited by (+/-)-1-trans-(2-Phosphonomethoxycyclopentyl)uracil; rate law Competitive inhibition; recombinant; pH 7.5; Ki((+/-)-1-trans-(2-Phosphonomethoxycyclopentyl)uracil) 2.6e-05 M, concentration((+/-)-1-trans-(2-Phosphonomethoxycyclopentyl)uracil) 0 to 0.00025 M, concentration(dUMP) 0.001 to 0.005 M
Homo sapiens: Phosphoric monoester hydrolases (EC 3.1.3), NT5M (Q9NPB1). Source: Cytosolic and mitochondrial deoxyribonucleotidases: activity with substrate analogs, inhibitors and implications for therapy (PMID 12907246).
  - forward direction; rate law Michaelis-Menten; recombinant; pH 7.5; Km(dUMP) 0.0001 M, Vmax/Km(dUMP) 18.33 katal M^-1 g^-1, Vmax 0.001833 katal g^-1
  - forward direction; inhibited by (+/-)-1-trans-(2-Phosphonomethoxycyclopentyl)uracil; rate law Competitive inhibition; recombinant; pH 7.5; concentration((+/-)-1-trans-(2-Phosphonomethoxycyclopentyl)uracil) 0 to 0.00025 M, Ki(dUMP) 4e-05 M, concentration(dUMP) 0.0004 to 0.002 M
  - forward direction; inhibited by (S)-1-[2'-deoxy-3',5'-O-(1-phosphono)benzylidene-beta-D-threo-pentofyranosyl]thymine; rate law Competitive inhibition; recombinant; pH 7.5; Ki(dUMP) 7e-05 M, concentration(dUMP) 0.0005 to 0.004 M, concentration((S)-1-[2'-deoxy-3',5'-O-(1-phosphono)benzylidene-beta-D-threo-pentofyranosyl]thymine) 0 to 0.0002 M
Homo sapiens: 5'-nucleotidase (EC 3.1.3.5). Source: Human placental cytoplasmic 5'-nucleotidase. Kinetic properties and inhibition (PMID 3001058).
  - forward direction; tissue placenta; rate law Michaelis-Menten; pH 7.4, 37 °C; concentration(unknown compound) 0.001 to 0.0167 mg/ml, Km(dUMP) 1.7e-05 M, concentration(dUMP) 5e-06 to 0.0001 M, Vmax 0.0004 mol s^-1 g^-1
Homo sapiens: 5'-nucleotidase (EC 3.1.3.5), NT5M (Q9NPB1), NT5C (Q8TCD5). Source: Activity profiles of deoxynucleoside kinases and 5`-nucleotidases in cultured adipocytes and myoblastic cells: insights into mitochondrial toxicity of nucleoside analogs (PMID 15748706).
  - forward direction; tissue CEM cell; specific enz. activity 4.417e-09 ± 1.483e-09 mol s^-1 g^-1, concentration(dUMP) 0.0002 M, concentration(Enzyme) 0.08 to 0.2 mg/ml
Mus musculus: Phosphoric monoester hydrolases (EC 3.1.3), Nt5c (Q9JM14). Source: Cytosolic and mitochondrial deoxyribonucleotidases: activity with substrate analogs, inhibitors and implications for therapy (PMID 12907246).
  - forward direction; rate law Michaelis-Menten; recombinant; pH 7.5; Km(dUMP) 0.0008 M, Vmax/Km(dUMP) 2.3 katal M^-1 g^-1, Vmax 0.001833 katal g^-1
Mus musculus: 5'-nucleotidase (EC 3.1.3.5), Nt5m (Q8VCE6), Nt5c (Q9JM14). Source: Activity profiles of deoxynucleoside kinases and 5`-nucleotidases in cultured adipocytes and myoblastic cells: insights into mitochondrial toxicity of nucleoside analogs (PMID 15748706).
  - forward direction; tissue 3T3-L1 cell; specific enz. activity 8.767e-09 ± 1.717e-09 mol s^-1 g^-1, concentration(dUMP) 0.0002 M, concentration(Enzyme) 0.08 to 0.2 mg/ml
Mus musculus: 5'-nucleotidase (EC 3.1.3.5), Nt5c (Q9JM14), Nt5m (Q8VCE6). Source: Activity profiles of deoxynucleoside kinases and 5`-nucleotidases in cultured adipocytes and myoblastic cells: insights into mitochondrial toxicity of nucleoside analogs (PMID 15748706).
  - forward direction; tissue adipocyte; specific enz. activity 9.167e-09 ± 2.167e-09 mol s^-1 g^-1, concentration(dUMP) 0.0002 M, concentration(Enzyme) 0.08 to 0.2 mg/ml
Rattus norvegicus: nucleotidase (EC 3.1.3.31). Source: A new nucleotidase of rat liver with activity toward 3'-and 5'-nucleotides (PMID 4326159).
  - forward direction; tissue liver; activated by Mg2+; rate law Michaelis-Menten; pH 6.1, 37 °C; Km(dUMP) 0.00072 M, Vmax 0.0002267 mol s^-1 g^-1, concentration(Mg2+) 0.02 M, concentration(unknown compound) 0.0004 mg/ml
Rattus norvegicus: 5'-nucleotidase (EC 3.1.3.5). Source: Activity profiles of deoxynucleoside kinases and 5`-nucleotidases in cultured adipocytes and myoblastic cells: insights into mitochondrial toxicity of nucleoside analogs (PMID 15748706).
  - forward direction; tissue myoblast cell line; concentration(dUMP) 0.0002 M, concentration(Enzyme) 0.08 to 0.2 mg/ml, specific enz. activity 4.983e-09 ± 1.833e-10 mol s^-1 g^-1

Reaction: H2O + dUMP <-> Phosphate + 2'-Deoxyuridine (SABIO-RK)